# Connecting piece;Flagellar centriole
Organism: Homo sapiens
Source: HPA subcellular, main location

Members (2):
1. RSPH4A, SCN10A